# UDP-galacturonate decarboxylase
EC 4.1.1.67
Class: Lyases > Carbon-carbon lyases > Carboxy-lyases
Systematic name: UDP-D-galacturonate carboxy-lyase (UDP-L-arabinose-forming)
Also called: UDP-galacturonic acid decarboxylase; UDPGalUA carboxy lyase; UDP-D-galacturonate carboxy-lyase

Reaction:
UDP-D-galacturonate = UDP-L-arabinose + CO2

Reactions in KEGG:
UDP-D-galacturonate <=> UDP-L-arabinose + CO2 (R02636)

Substrates:
UDP-D-galacturonate

Products:
UDP-L-arabinose; CO2

Pathways:
Amino sugar and nucleotide sugar metabolism (map00520)
Metabolic pathways (map01100)

History:
EC 4.1.1.67 created 1984

References:
Fan D-F and Feingold DS. UDPgalacturonic acid decarboxylase from Ampullariella digitata. Methods Enzymol 28B:438-439 (1972)
